Ortholog: UMP-CMP kinase 2, mitochondrial
KEGG ortholog K13809
Symbol: CMPK2
EC: 2.7.4.14

[Reactions catalysed]
- ATP + UMP <=> ADP + UDP (R00158)
- ATP + CMP <=> ADP + CDP (R00512)
- ATP + dCMP <=> ADP + dCDP (R01665)

[Pathways]
- Pyrimidine metabolism (map00240)
- Metabolic pathways (map01100)
- Nucleotide metabolism (map01232)
- Biosynthesis of cofactors (map01240)

[Modules]
- Pyrimidine ribonucleotide biosynthesis, UMP => UDP/UTP,CDP/CTP (M00052)

[Functional classification]
- Enzymes > 2. Transferases > 2.7  Transferring phosphorus-containing groups > 2.7.4  Phosphotransferases with a phosphate group as acceptor > 2.7.4.14  UMP/CMP kinase

[Genes in model organisms]
- Homo sapiens (human): CMPK2
- Mus musculus (house mouse): Cmpk2
- Rattus norvegicus (rat): Cmpk2
- Danio rerio (zebrafish): cmpk2

[Cross-references]
- GO: 0004127

[References]
- Xu Y et al. Human UMP-CMP kinase 2, a novel nucleoside monophosphate kinase localized in mitochondria. J Biol Chem 283:1563-71 (2008) doi:10.1074/jbc.M707997200
